One subsystem of plata_orig_xml (BioModels MODEL2408040005), a genome-scale metabolic model of an unnamed organism: 7 reactions and 6 genes.

- H2O + Nicotinamide -> Nicotinate + Ammonium in the cytoplasm. nicotinamidase (EC 3.5.1.19), encoded by PFC0910w.
- ATP + H2O + Nicotinate + 5 Phospho alpha D ribose 1 diphosphate -> ADP + Nicotinate D ribonucleotide + Phosphate + Diphosphate in the cytoplasm. nicotinate phosphoribosyltransferase (EC 2.4.2.11), encoded by PFF1410c.
- ATP + H + Nicotinate D ribonucleotide <-> Deamino_NAD + Diphosphate in the cytoplasm. nicotinate-nucleotide adenylyltransferase (EC 2.7.7.18), encoded by PF13_0159.
- ATP + Deamino_NAD + L_Glutamine + H2O -> AMP + L_Glutamate + H + NAD+ + Diphosphate in the cytoplasm. NAD+ synthase (glutamine-hydrolysing) (EC 6.3.5.1), encoded by PFI1310w.
- NAD+ + Nicotinamide adenine dinucleotide phosphate reduced -> Nicotinamide adenine dinucleotide reduced + NADP+ in the cytoplasm. NAD(P)+ transhydrogenase (AB-specific) (EC 1.6.1.2), encoded by PF14_0508.
- ATP + NAD+ -> ADP + H + NADP+ in the cytoplasm. NAD kinase (EC 2.7.1.23), encoded by PFI0650c.
- Nicotinamide adenine dinucleotide reduced + NADP+ -> NAD+ + Nicotinamide adenine dinucleotide phosphate reduced in the cytoplasm. NAD(P) transhydrogenase (EC 1.6.1.1), encoded by PF14_0508.

Genes: PFI1310w, PFF1410c, PFC0910w, PF13_0159, PF14_0508, PFI0650c

Subsystem: Cofactors NicotinateNicotinamideMetabolism